MNXR147979: 3-Hydroxybutyryl-CoA-hydratase

Reaction: (2E)-butenoyl-CoA (MNXM1363936) + H2O (WATER) = 3-Hydroxybutyryl-CoA (MNXM726353)
Not balanced or not checked.
Compounds:
- (2E)-butenoyl-CoA (MNXM1363936; chebi:57332), C25H36N7O17P3S, charge -4, SMILES C/C=C/C(=O)SCCNC(=O)CCNC(=O)[C@H](O)C(C)(C)COP(=O)([O-])OP(=O)([O-])OC[C@H]1O[C@@H](N2C=NC3=C2N=CN=C3N)[C@H](O)[C@@H]1OP(=O)([O-])[O-]
- H2O (WATER; mnx:WATER), H2O, charge 0, SMILES [H]O[H]
- 3-Hydroxybutyryl-CoA (MNXM726353; seedM:cpd16898)

The same reaction in each source database:
- ModelSEED rxn13420 (3-Hydroxybutyryl-CoA-hydratase; 3HBUTCOAH): H2O + H+ + Crotonyl-CoA = 3-Hydroxybutyryl-CoA
